Type: protein
Organism: Homo sapiens

Curated causal relations that act on it:
irinotecan (chemical) down-regulates the activity of [this protein] by chemical inhibition.
  Evidence (PMID 15170677; Homo sapiens): Irinotecan (7-ethyl-10-[4-(1-piperidino)-1-piperidino]-carbonyloxycamptothecin; CPT-11) is a widely used potent antitumor drug that inhibits mammalian DNA topoisomerase I (Topo I)

topotecan (chemical) down-regulates the activity of [this protein] by chemical inhibition.
  Evidence (PMID 11166732; Homo sapiens): Topotecan is a topoisomerase I inhibitor which is currently evaluated as an adjuvant agent for malignant glioma.

Regulated entity: TOP1MT
Identifier: Q969P6
Protein name: DNA topoisomerase I, mitochondrial